Relations of Homo sapiens WDR6 in Comparative Toxicogenomics Database, through Pathway Commons
This database curates links between chemicals and genes. Its gene-to-gene pairs are inferred by rule, often only because both genes are linked to the same chemical, so the cited papers may not show a direct effect.

WDR6 is affected by 17beta-estradiol [PMID 19167446]; 2-methylcholine [PMID 21179406]; Arsenic [PMID 25304211]; CGP 52608 [PMID 28238834]; Selenium [PMID 19244175]; acrolein [PMID 32699268]; alpha-pinene [PMID 32699268]; benzo[a]pyrene [PMID 20498004]; butanal [PMID 26079696]; cadmium atom [PMID 35301059]; carbamazepine [PMID 25979313]; chloropicrin [PMID 26352163]; cobalt dichloride [PMID 19320972]; copper(II) sulfate [PMID 19549813]; diazinon [PMID 22964155]; disodium selenite [PMID 18175754]; ivermectin [PMID 32959892]; leflunomide [PMID 28988120]; ozone [PMID 32699268]; paracetamol [PMID 21420995, 33387578]; ribonucleotide; sodium arsenite [PMID 33939924]; urethane [PMID 28818685]; valproic acid [PMID 17292431, 19101580, 25979313, 29154799]; volatile organic compound [PMID 32699268].
WDR6 is in a complex with CAPRIN1; RORA.